# ARHGEF11
Type: protein
Organism: Homo sapiens
Identifier: O15085
Protein name: Rho guanine nucleotide exchange factor 11

Curated causal relations that act on it:
- GNA12 (Guanine nucleotide-binding protein subunit alpha-12) up-regulates the activity of ARHGEF11 by binding.
  Evidence (PMID 11799111; Homo sapiens): This RGS-like (RGL) domain provides a structural motif by which heterotrimeric G protein alpha subunits of the Galpha(12) family can bind and regulate the activity of RhoGEFs. Hence, these newly discovered RGL domain-containing RhoGEFs provide a direct link from Galpha(12) and Galpha(13) to Rho
- GNA13 (Guanine nucleotide-binding protein subunit alpha-13) up-regulates the activity of ARHGEF11 by binding.
  Evidence (PMID 11799111; Homo sapiens): This RGS-like (RGL) domain provides a structural motif by which heterotrimeric G protein alpha subunits of the Galpha(12) family can bind and regulate the activity of RhoGEFs. Hence, these newly discovered RGL domain-containing RhoGEFs provide a direct link from Galpha(12) and Galpha(13) to Rho